Organism: Pseudomonas aeruginosa PAO1
Location: Cytoplasmic
General function: regulation of transcription, DNA-templated, regulation of translation, regulation of translation, ncRNA-mediated, pathogenesis, quorum sensing, regulation of RNA stability, regulation of carbon utilization
Specific function: RNA binding

Protein: Hfq Hfq (hfq, PA4944); also called hfq